# heat shock protein beta-7
KEGG ortholog K09546
Symbol: HSPB7

[Functional classification]
  KEGG Orthology (KO) > Brite Hierarchies > Protein families: genetic information processing > Chaperones and folding catalysts
  Chaperones and folding catalysts > Heat shock proteins > HSP20

[Genes in model organisms]
  Homo sapiens (human): HSPB7
  Mus musculus (house mouse): Hspb7
  Rattus norvegicus (rat): Hspb7
  Danio rerio (zebrafish): hspb12, hspb7

[References]
  Ke L et al. HSPB1, HSPB6, HSPB7 and HSPB8 protect against RhoA GTPase-induced remodeling in tachypaced atrial myocytes. PLoS One 6:e20395 (2011) PMID:21731611
